2-ethyl-5-carboxypentyl phthalate
Homo sapiens, Comparative Toxicogenomics Database, MeSH C051450

2-ethyl-5-carboxypentyl phthalate affects the expression of mRNA:
- LUC7L3, MUC20-OT1, NEAT1 (PMID 34478338)

2-ethyl-5-carboxypentyl phthalate results in increased expression of protein:
- MMP1, MMP2 (PMID 36113809)

2-ethyl-5-carboxypentyl phthalate results in decreased secretion of protein:
- AMH (PMID 29206197)

2-ethyl-5-carboxypentyl phthalate results in increased activity of protein:
- PPARA (PMID 39341470)

2-ethyl-5-carboxypentyl phthalate results in increased expression of mRNA:
- TNF (PMID 35584204)

Interactions in context:
- [mono(2-ethyl-5-hydroxyhexyl) phthalate co-treated with mono-(2-ethylhexyl)phthalate co-treated with mono(2-ethyl-5-oxohexyl)phthalate co-treated with 2-ethyl-5-carboxypentyl phthalate co-treated with mono-isobutyl phthalate co-treated with mono-benzyl phthalate co-treated with monobutyl phthalate metabolite co-treated with monoethyl phthalate co-treated with monobutyl phthalate] results in increased expression of ACTB mRNA (PMID 38992643)
- [[Endocrine Disruptors results in increased abundance of 2-ethyl-5-carboxypentyl phthalate] which results in increased methylation of ADAM33 intron] which results in increased expression of ADAM33 mRNA (PMID 30226539, 30226539)
- [mono(2-ethyl-5-hydroxyhexyl) phthalate co-treated with mono-(2-ethylhexyl)phthalate co-treated with mono(2-ethyl-5-oxohexyl)phthalate co-treated with 2-ethyl-5-carboxypentyl phthalate co-treated with mono-isobutyl phthalate co-treated with mono-benzyl phthalate co-treated with monoethyl phthalate co-treated with monobutyl phthalate] affects the expression of CCDC163 mRNA (PMID 37160244)
- [CYP2C9 protein polymorphism results in increased metabolism of mono-(2-ethylhexyl)phthalate] which results in increased chemical synthesis of 2-ethyl-5-carboxypentyl phthalate (PMID 23545481)
- [mono(2-ethyl-5-hydroxyhexyl) phthalate co-treated with mono-(2-ethylhexyl)phthalate co-treated with mono(2-ethyl-5-oxohexyl)phthalate co-treated with 2-ethyl-5-carboxypentyl phthalate co-treated with mono-isobutyl phthalate co-treated with mono-benzyl phthalate co-treated with monoethyl phthalate co-treated with monobutyl phthalate] affects the expression of DCAKD mRNA (PMID 37160244)
- [Diethylhexyl Phthalate results in increased abundance of 2-ethyl-5-carboxypentyl phthalate] which results in increased expression of DLL4 protein (PMID 38042133)
- [Diethylhexyl Phthalate results in increased abundance of 2-ethyl-5-carboxypentyl phthalate] which results in decreased expression of ESR1 protein (PMID 38042133)
- [mono(2-ethyl-5-hydroxyhexyl) phthalate co-treated with mono-(2-ethylhexyl)phthalate co-treated with mono(2-ethyl-5-oxohexyl)phthalate co-treated with 2-ethyl-5-carboxypentyl phthalate co-treated with mono-isobutyl phthalate co-treated with mono-benzyl phthalate co-treated with monobutyl phthalate metabolite co-treated with monoethyl phthalate co-treated with monobutyl phthalate] affects the expression of EXOSC1 mRNA (PMID 38992643)
- [FLG gene polymorphism affects the susceptibility to Diethylhexyl Phthalate] which affects the abundance of 2-ethyl-5-carboxypentyl phthalate (PMID 24380925)
- [mono(2-ethyl-5-hydroxyhexyl) phthalate co-treated with mono-(2-ethylhexyl)phthalate co-treated with mono(2-ethyl-5-oxohexyl)phthalate co-treated with 2-ethyl-5-carboxypentyl phthalate co-treated with mono-isobutyl phthalate co-treated with mono-benzyl phthalate co-treated with monobutyl phthalate metabolite co-treated with monoethyl phthalate co-treated with monobutyl phthalate] results in decreased expression of GORASP2 mRNA (PMID 38992643)
- [mono(2-ethyl-5-hydroxyhexyl) phthalate co-treated with mono-(2-ethylhexyl)phthalate co-treated with mono(2-ethyl-5-oxohexyl)phthalate co-treated with 2-ethyl-5-carboxypentyl phthalate co-treated with mono-isobutyl phthalate co-treated with mono-benzyl phthalate co-treated with monoethyl phthalate co-treated with monobutyl phthalate] affects the expression of IFI6 mRNA (PMID 37160244)
- [Diethylhexyl Phthalate results in increased abundance of 2-ethyl-5-carboxypentyl phthalate] which results in increased expression of JAK3 mRNA (PMID 37093692)
- [Diethylhexyl Phthalate results in increased abundance of 2-ethyl-5-carboxypentyl phthalate] which affects the secretion of MIR142 (PMID 33885134)
- [Diethylhexyl Phthalate results in increased abundance of 2-ethyl-5-carboxypentyl phthalate] which affects the secretion of MIR15A (PMID 33885134)
- [Diethylhexyl Phthalate results in increased abundance of 2-ethyl-5-carboxypentyl phthalate] which affects the secretion of MIR26A1 (PMID 33885134)
- [Diethylhexyl Phthalate results in increased abundance of 2-ethyl-5-carboxypentyl phthalate] which affects the secretion of MIR26B (PMID 33885134)
- [Diethylhexyl Phthalate results in increased abundance of 2-ethyl-5-carboxypentyl phthalate] which affects the secretion of MIR29C (PMID 33885134)
- [Diethylhexyl Phthalate results in increased abundance of 2-ethyl-5-carboxypentyl phthalate] which affects the secretion of MIR345 (PMID 33885134)
- [Diethylhexyl Phthalate results in increased abundance of 2-ethyl-5-carboxypentyl phthalate] which affects the secretion of MIR451A (PMID 33885134)
- [Diethylhexyl Phthalate results in increased abundance of 2-ethyl-5-carboxypentyl phthalate] which affects the secretion of MIR572 (PMID 33885134)
- [Diethylhexyl Phthalate results in increased abundance of 2-ethyl-5-carboxypentyl phthalate] which affects the secretion of MIR638 (PMID 33885134)
- [Diethylhexyl Phthalate results in increased abundance of 2-ethyl-5-carboxypentyl phthalate] which affects the secretion of MIR942 (PMID 33885134)
- [Diethylhexyl Phthalate results in increased abundance of 2-ethyl-5-carboxypentyl phthalate] which affects the secretion of MIR99B (PMID 33885134)
- [Diethylhexyl Phthalate results in increased abundance of 2-ethyl-5-carboxypentyl phthalate] which results in increased expression of NEFL protein (PMID 37097562)
- [Diethylhexyl Phthalate results in increased abundance of 2-ethyl-5-carboxypentyl phthalate] which results in increased expression of NKX2-1 mRNA (PMID 34708313)
- [mono(2-ethyl-5-hydroxyhexyl) phthalate co-treated with mono-(2-ethylhexyl)phthalate co-treated with mono(2-ethyl-5-oxohexyl)phthalate co-treated with 2-ethyl-5-carboxypentyl phthalate co-treated with mono-isobutyl phthalate co-treated with mono-benzyl phthalate co-treated with monoethyl phthalate co-treated with monobutyl phthalate] affects the expression of PFAS mRNA (PMID 37160244)
- [Diethylhexyl Phthalate results in increased abundance of 2-ethyl-5-carboxypentyl phthalate] which results in decreased methylation of PPARG promoter (PMID 37093692)
- [mono(2-ethyl-5-hydroxyhexyl) phthalate co-treated with mono-(2-ethylhexyl)phthalate co-treated with mono(2-ethyl-5-oxohexyl)phthalate co-treated with 2-ethyl-5-carboxypentyl phthalate co-treated with mono-isobutyl phthalate co-treated with mono-benzyl phthalate co-treated with monobutyl phthalate metabolite co-treated with monoethyl phthalate co-treated with monobutyl phthalate] affects the expression of RNR2 mRNA (PMID 38992643)
- [Diethylhexyl Phthalate results in increased abundance of 2-ethyl-5-carboxypentyl phthalate] which results in increased expression of SCARB1 mRNA (PMID 34438493)
- [mono(2-ethyl-5-hydroxyhexyl) phthalate co-treated with mono-(2-ethylhexyl)phthalate co-treated with mono(2-ethyl-5-oxohexyl)phthalate co-treated with 2-ethyl-5-carboxypentyl phthalate co-treated with mono-isobutyl phthalate co-treated with mono-benzyl phthalate co-treated with monoethyl phthalate co-treated with monobutyl phthalate] affects the expression of SPRY4-AS1 mRNA (PMID 37160244)
- [Diethylhexyl Phthalate results in increased abundance of 2-ethyl-5-carboxypentyl phthalate] which results in increased expression of TG mRNA (PMID 34708313)
- [mono(2-ethyl-5-hydroxyhexyl) phthalate co-treated with mono-(2-ethylhexyl)phthalate co-treated with mono(2-ethyl-5-oxohexyl)phthalate co-treated with 2-ethyl-5-carboxypentyl phthalate co-treated with mono-isobutyl phthalate co-treated with mono-benzyl phthalate co-treated with monobutyl phthalate metabolite co-treated with monoethyl phthalate co-treated with monobutyl phthalate] results in decreased expression of TP53I13 mRNA (PMID 38992643)

Effects on cell and tissue processes:
- [2-ethyl-5-carboxypentyl phthalate affects ceramide metabolic process] which affects the abundance of Ceramides, in Plasma (PMID 35075242)
- [[Phthalic Acids results in increased abundance of 2-ethyl-5-carboxypentyl phthalate] which results in decreased corticotropin-releasing hormone secretion] which results in decreased secretion of CRH protein, in Serum (PMID 31093596)
- [2-ethyl-5-carboxypentyl phthalate affects diacylglycerol metabolic process] which affects the abundance of Diglycerides, in Plasma (PMID 35075242)
- [Diethylhexyl Phthalate results in increased abundance of 2-ethyl-5-carboxypentyl phthalate] which results in increased negative regulation of miRNA transcription, in Semen, Extracellular Vesicles (PMID 37003585)
- [[Diethylhexyl Phthalate results in increased abundance of 2-ethyl-5-carboxypentyl phthalate] which affects negative regulation of thyroid hormone generation] which results in decreased abundance of Thyroxine, in Serum (PMID 34708313)
- [[Diethylhexyl Phthalate results in increased abundance of 2-ethyl-5-carboxypentyl phthalate] which affects negative regulation of thyroid hormone generation] which results in decreased secretion of and results in decreased abundance of Triiodothyronine, in Serum (PMID 38042133)
- [[Diethylhexyl Phthalate results in increased abundance of 2-ethyl-5-carboxypentyl phthalate] which results in increased negative regulation of thyroid hormone generation] which results in decreased abundance of Triiodothyronine, in Serum (PMID 29734584)
- [[Diethylhexyl Phthalate results in increased abundance of 2-ethyl-5-carboxypentyl phthalate] which affects positive regulation of thyroid hormone generation] which results in increased abundance of Thyroxine, in Serum (PMID 34708313)
- [2-ethyl-5-carboxypentyl phthalate affects regulation of anti-Mullerian hormone signaling pathway] which results in decreased secretion of AMH protein, in Serum (PMID 29206197)
- [[Diethylhexyl Phthalate results in increased abundance of 2-ethyl-5-carboxypentyl phthalate] which affects regulation of cholesterol metabolic process] which affects the abundance of Cholesterol, in Serum (PMID 37093692)
- [Diethylhexyl Phthalate results in increased abundance of 2-ethyl-5-carboxypentyl phthalate] which affects regulation of glomerular filtration, in Kidney (PMID 32645486)
- [Diethylhexyl Phthalate results in increased abundance of 2-ethyl-5-carboxypentyl phthalate] which affects regulation of ncRNA transcription, in Semen, Extracellular Vesicles (PMID 37003585)
- [2-ethyl-5-carboxypentyl phthalate affects regulation of thyroid hormone generation] which affects the abundance of Thyroxine, in Serum (PMID 32464474)
- [2-ethyl-5-carboxypentyl phthalate affects regulation of thyroid hormone generation] which affects the abundance of Triiodothyronine, in Serum (PMID 32464474)
- 2-ethyl-5-carboxypentyl phthalate results in decreased respiratory system process, in Lung (PMID 30737192)
- [2-ethyl-5-carboxypentyl phthalate results in decreased testosterone secretion] which results in decreased abundance of Testosterone, in Serum (PMID 24945889)
